EZH2 and Foxm1 as likely upstream regulators of PRLR-dependent gene expression
Prolactin Receptor Signaling Regulates a Pregnancy-Specific Transcriptional Program in Mouse Islets. Mark E Pepin, et al. Endocrinology. 2019 May;160(5):1150-1163. PMC6475113, F5

EZH2 and Foxm1 as likely upstream regulators of PRLR-dependent gene expression. (a) PRLR identified as top differentially expressed upstream regulator via the Ingenuity database (IPA). (b) Regulatory network of DEGs associated with PRLR (blue indicates downregulated; yellow indicates upregulated). (c) Upstream DNA-binding protein enrichment of upregulated DEGs and (d) downregulated DEGs in βPRLRKO relative to wild-type was performed using published ChIP sequencing data sets based on the Encyclopedia of DNA Elements (ENCODE). (e) Upregulated DEGs were enriched for histone modifications using the ENCODE database. (f) Circular genome plot of differentially regulated direct downstream targets of EZH2. (g) Coregulatory network of downstream DEGs of EZH2-FOXM1 regulation. *P < 0.05 for pathway and network enrichment.

Text mining of the figure suggests these Homo sapiens genes: PRLR, TOP2A, GADD45G, CCNA2, HSPA1A, DNMT3B, ENPP2, CDKN1A, SUZ12, EZH2, FOXM1, E2F4, FLI1, NFYA, GATA1, LAMA4, BANP, PLK1, CLPTM1L, CENPF, FBXL2, SMC2, ASF1B, KIF18A, PLK4, SFRP1, USP5, KIF20A, MYC, CCNE2, ESR1, PIM2, HMMR, PIP5K1C, CDK1, JAM2, HOXD9, HOXA9, NCOA7, SAA1, SERPINA1, TBXT, CALML3, KLK3, ZBTB16, BIRC3, PCDH20, EVX1, SPIB, PAX7, ATOH1, PDGFRA, UBD, ELL, NINL, SELENON, TNF, MAPKAPK3, NIN, BRCA1, DNAJB11, MKI67, PLEKHG3, OXTR, LRRC40, NGFR, PTEN, CDKN2C, SSR1, KHDRBS1
